SBML model, repository matthiaskoenig/sbmlutils: Ikca_Mocz.ode

XPP model
This model was converted from XPP ode format to SBML using sbmlutils-0.1.5a6.
% ikca_Mocz.ode % simplified mode for calcium-activated K+ current % (Ref: From Moczydlowski and Latorre (1983) J. Gen. Physiol. 82:511-542.) % Model 3. (Scheme R1 page 523) % (Ref: From Wang et al (2008) J. Membr. Biol. 213:175-185.) % Model has been briefly described in Computational Cell Biology (pp 88-90) % Results are similar to those in 'cagk' in NEURON % Equation was incorporated to model skeletal muscle cell (Wang et al., 2008)
% Initial values of the variables init o=0.0
% Values of the model parameters; Units= mM, ms(-1), mV % k1 and k2 are zero-voltage dissociation constants. % d1 and d2 are fractional distances of the electric field. % bbar is alpha in originanl paper (1983) (p 524) par d1=0.84, d2=1.0, k1=0.18, k2=0.011, bbar=0.28, abar=0.48, celsius=20 par gkbar=0.01, cai=0.1 number fara=96.485 par ko=5.4, ki=140 par vhold=-65, vtest=20 par ton=2, toff=12 v = vhold + heav(t-ton)*heav(toff-t)*(vtest-vhold)
% Gating functions ek = (8.313424*(273.15+celsius)/fara)*ln(ko/ki) alp(v) = abar/(1+k1*exp(-2*d1*fara*v/8.313424/(273.15+celsius))/cai) beta(v) = bbar/(1+cai/(k2*exp(-2*d2*fara*v/8.313424/(273.15+celsius)))) tau(v) = 1/(alp(v)+beta(v)) oinf(v) = alp(v)*tau(v)
% Differential equation o' = (oinf(v)-o)/tau(v) aux ikca = gkbar*o*(v-ek) aux vm=v
% Numerical and plotting parameters for xpp @ yp=ikca, xlo=0, xhi=18 ylo=-.04, yhi=1.0, total=18, dt=0.01, method=Euler, LT=1
done
This file has been produced by sbmlutils.
Copyright © 2017 Matthias Koenig
Redistribution and use of any part of this model, with or without modification, are permitted provided that the following conditions are met:
Redistributions of this SBML file must retain the above copyright notice, this list of conditions and the following disclaimer.
Redistributions in a different form must reproduce the above copyright notice, this list of conditions and the following disclaimer in the documentation and/or other materials provided with the distribution.


Rules and equations
- d(o)/dt = (oinf(v) - o) / tau(v)
- v = vhold + heav(t - ton) * heav(toff - t) * (vtest - vhold)
- ek = 8.31342 * (273.15 + celsius) / fara * ln(ko / ki)
- (variable not named in the file) = abar / (1 + k1 * exp((-2) * d1 * fara * v / 8.31342 / (273.15 + celsius)) / cai)
- (variable not named in the file) = bbar / (1 + cai / (k2 * exp((-2) * d2 * fara * v / 8.31342 / (273.15 + celsius))))
- (variable not named in the file) = 1 / (alp(v) + beta(v))
- (variable not named in the file) = alp(v) * tau(v)
- ikca = gkbar * o * (v - ek)
- vm = v

Functions
- max(x, y) = {x if x > y; otherwise y}
- min(x, y) = {x if x < y; otherwise y}

Parameters
d1 = 0.84; d2 = 1; k1 = 0.18; k2 = 0.011; bbar = 0.28; abar = 0.48; celsius = 20; gkbar = 0.01; cai = 0.1; ko = 5.4; ki = 140; vhold = -65
vtest = 20; ton = 2; toff = 12; o